Nuclear receptors in lipid metabolism and toxicity
Canis familiaris pathway, WikiPathways WP1099
This pathway was inferred from Homo sapiens pathway WP299(r45336)] with a 70% conversion rate.
Classified as: lipid metabolic pathway

Nuclear receptors are transcription factors that are activated upon binding to its ligands. Initially, they had been classified as classic endocrine nuclear hormone receptors and orphan receptors. However, further studies have led to the identification of lipid ligands for some of these adopted orphan receptors, which are responsible for lipid metabolism, storage or elimination. One of the characteristics of these receptors is that they act by forming heterodimers with retinoid X receptor (RXR). The receptors include peroxisome proliferators-Activated receptors (PPARs) for fatty acids, liver X receptor (LCR) for oxysterols, Farnesoid X receptors (FXR) for bile acids and steroid xenobiotic receptor/X receptor (SXR/PXR or Nsil2) for xenobiotics. Other orphan receptors also require RXR for its functions are vitamin D receptor (VDR) for vitamin D and retinoic acid receptor (RAR) for retinoid acids, although these receptors are not involved in lipid metabolism. Upon binding to various ligands, three classes of proteins are synthesized including lipid binding proteins, the ATP-binding cassette (ABC) transporters and cytochrome P450 member proteins which catalyzes lipid anabolism, metabolism and elimination.
In addition to lipid metabolism, some members of the cytochrome P450 family genes are responsible for activation of procarcinogens, detoxification of environmental toxins and metabolism of drugs and xenobiotics. In particular, CAR, Nsil2 and recently identified VDR are important in up-regulation of these cytochromes. Of all the human cytochrome P450 genes, only a few CYP1A2, CYP2C9, CYP2C19, CYP2D6, CYP2E1 and CYP3A4 account for most toxicity effects, specifically CYP3A is responsible for clearing approximately half of the clinically prescribed drugs. For instance, acetaminophen, one of the most commonly used drug, is toxic in high doses due to the activation of CAR and the drugs subsequent conversion to acetyl-p-benzoquinone imine (NAPQI) by CYP1A2, CYP2E1 and CYP3A.

Steps of the pathway (the order is not curated; it follows the arrows of the diagram):
1. (MIR33A, MIR33B) inhibits ABCA1
2. Acetyl CoA leads to Fatty Acids
3. Acetyl CoA leads to Isoprenoids
4. Fatty Acids leads to PPARG
5. Fatty Acids leads to PPARD
6. Fatty Acids leads to PPARA
7. Fatty Acids leads to DIET
8. PPARG leads to (ABCA1, CYP4B1) (dashed line)
9. PPARD leads to ABCA1 (dashed line)
10. PPARA leads to (CYP4A11, ABCB4, ABCD2, ABCD3) (dashed line)
11. DIET leads to 1,25-Dihydroxy-Vitamins D3
12. 1,25-Dihydroxy-Vitamins D3 leads to VDR
13. VDR leads to (CYP2C9, CYP3A4, CYP2B6, CYP24A1) (dashed line)
14. Isoprenoids leads to Lanosterol
15. Lanosterol leads to 7-DehydroCholesterol
16. 7-DehydroCholesterol leads to 1,25-Dihydroxy-Vitamins D3 (catalysed by CYP27B1)
17. 7-DehydroCholesterol leads to Cholesterol
18. Cholesterol leads to Bile Acids (catalysed by CYP7A1)
19. Cholesterol leads to Oxysterol
20. Cholesterol leads to Steroids
21. Bile Acids leads to NR1H4
22. NR1H4 leads to (ABCB11, LOC485619 (CYP8B1), CYP7A1) (dashed line)
23. Oxysterol leads to NR1H3
24. NR1H3 leads to (ABCG5, ABCG1, CYP7A1, ABCA1, abcg6) (dashed line)
25. Steroids leads to NR1I3
26. Steroids leads to NR1I2
27. NR1I3 leads to (CYP3A4, CYP1A2, ABCC3, CYP2B6, CYP2E1, CYP2C9) (dashed line)
28. NR1I2 leads to (ABCC2, CYP3A4, ABCB1a, ABCB1, CYP2C9) (dashed line)
29. DIET leads to Retinoic acid
30. DIET leads to Cholesterol
31. DIET leads to Xenobiotics
32. Retinoic acid leads to RARG
33. Retinoic acid leads to RARA
34. Retinoic acid leads to RARB
35. RARG leads to CYP26A1 (dashed line)
36. RARA leads to CYP26A1 (dashed line)
37. RARB leads to CYP26A1 (dashed line)
38. Xenobiotics leads to NR1I3
39. Xenobiotics leads to NR1I2
40. (MIR33A, MIR33B) inhibits ABCB1

Also drawn, without a connecting line: (MIR33B, MIR33A)

Gene products (34): ABCA1, CYP3A4, PPARA, ABCC2, PPARG, NR1I2, ABCB11, RARA, CYP8B1, CYP1A2, ABCG5, ABCG1, MIR33B, MIR33A, CYP26A1, NR1I3, VDR, ABCC3, CYP4A11, CYP2B6, CYP7A1, RARB, CYP27B1, RARG, CYP4B1, ABCB4, CYP24A1, NR1H3, NR1H4, CYP2E1, ABCD2, PPARD, ABCD3, ABCB1

Small molecules: Xenobiotics (CHEBI:35703), Fatty Acids (CHEBI:35366), Steroids, Cholesterol (CAS 57-88-5), 7-DehydroCholesterol (CAS 434-16-2), 1,25-Dihydroxy-Vitamins D3, Bile Acids (CHEBI:3098), Retinoic acid (HMDB0001852), Acetyl CoA (CAS 72-89-9), Lanosterol (CHEBI:16521), Oxysterol, Isoprenoids (CHEBI:24913)

Notes on components:
- NR1H4: Farnesoid X-activated receptor